1 reaction in ModelSEED biochemistry, ordered through shared intermediates.

1. unnamed reaction (rxn40594): S-Adenosyl-L-methionine + DMKH2-4 <=> S-Adenosyl-homocysteine + H+ + MKH2-4. EC 2.1.1.163

Name of this MetaCyc pathway: menaquinol-4 biosynthesis I
Classes: Menaquinol Biosynthesis; Quinol and Quinone Biosynthesis; Cofactor, Prosthetic Group, Electron Carrier, and Vitamin Biosynthesis